Relations of Homo sapiens MAPK3 in Comparative Toxicogenomics Database, through Pathway Commons (part 1 of 2)
Gene-to-gene relations here were derived automatically, often by joining two papers through a shared chemical. They need not mean that one gene acts on the other.

MAPK3 changes the state of CDKN1A [PMID 12058028, 12730199, 15964852, 16508017, 16964243, 17325029 and 17 more]; CDKN1B [PMID 10375532, 10781063, 10831586, 10931950, 11250155, 11425869 and 44 more]; CXCL8 [PMID 22094458]; ELK1 [PMID 7588619, 7889942, 8007980, 8262053, 8386592, 8477450 and 45 more]; FOS [PMID 7588633, 7816602, 10617617, 11739397, 12134156, 12972619 and 14 more]; HNF4A [PMID 12740371, 16351573, 17317687, 20371703, 21598922, 21708125 and 3 more]; IL6; MAPK1 [PMID 34173702]; MDM2 [PMID 20840854]; PTK2 [PMID 14636584, 19272169]; RXRA [PMID 7791761, 10377179, 10383391, 10938135, 11467847, 11606411 and 15 more]; TP53 [PMID 1406679, 8327466, 9254608, 9315650, 9363941, 9467949 and 427 more]; VDR [PMID 20371703].
MAPK3 controls expression of APOA1 [PMID 19013290]; APP; ATF4 [PMID 28988120]; CASP3 [PMID 34173702]; CCND1 [PMID 20862710]; CDC6 [PMID 20862710]; CFTR; CHRNA7; COL1A1 [PMID 17030193]; CYP19A1; DDIT3 [PMID 28988120]; EGR1 [PMID 11150318, 11331872, 16858414, 17599376]; FOS [PMID 1460037, 1535827, 7568005, 7889942, 9595433, 10493750 and 2 more]; HMOX1 [PMID 21840424]; JUN [PMID 1460037, 1535827, 10493750]; MGMT [PMID 36176197]; MMP1 [PMID 11414687]; MUC5AC [PMID 33421718]; NFE2L2 [PMID 31066958]; POLB; PPARG [PMID 18485432]; PTGS2 [PMID 12796504, 17767925]; SRR [PMID 24012499]; TNFRSF10B [PMID 27222248].
MAPK3 has its expression controlled by CREBBP [PMID 21080969]; DNMT3A [PMID 20426865]; EGF; IFNG [PMID 19549798]; INS; KAT2B; KRAS [PMID 27510461]; MT2A [PMID 23664956]; NCOA1 [PMID 21080969]; P2RY6 [PMID 24418705]; S100B; TNF [PMID 19549798].
MAPK3 has its state changed by ABCB1 [PMID 15112361, 24397597]; ACE2 [PMID 26862037]; ACVRL1 [PMID 34524572]; ADRA1A [PMID 15306222]; ADRA1B [PMID 15306222]; ADRA1D [PMID 15306222]; ADRA2A [PMID 17680988]; ADRA2B [PMID 17680988]; ADRA2C [PMID 17680988]; ADRB1 [PMID 17003101]; ADRB2 [PMID 16980553, 17003101, 17925438]; AGT; AHR [PMID 19815066, 21205633, 33421718, 34801851]; AKR1B1; AKR1B10 [PMID 25686905]; AKT1 [PMID 16763222, 32305283, 34963561]; ALB [PMID 16908450]; ALK; APEX1 [PMID 23370007]; APP [PMID 29341888]; AR [PMID 15466214, 27473015]; ARB2A [PMID 36706893]; AREG [PMID 21258428, 31059536]; ARHGEF2 [PMID 22226621]; ARL6IP5 [PMID 16922813, 18387645, 21600884, 28428137].
MAPK3 has its state changed by ARRB1 [PMID 3287375, 9228083, 12068308, 15035987, 15630448, 16364920 and 28 more]; ARRB2 [PMID 1330321, 3287375, 7898932, 7992057, 8223433, 8226933 and 100 more]; ATG5 [PMID 14739659, 33609687]; BCL2 [PMID 21420390]; BDNF; BMP6; BRAF [PMID 1330321, 3287375, 7898932, 7992057, 8223433, 8226933 and 107 more]; BRCA1 [PMID 18997820]; C5 [PMID 18776917]; CASR [PMID 17537980]; CAT [PMID 11603923, 15795063, 16908449, 21687637, 22387281, 26472149 and 1 more]; CAV1 [PMID 12640124, 35257817]; CAV3 [PMID 12847114]; CBR1 [PMID 25818598]; CCL5; CCN1 [PMID 19530242]; CFTR [PMID 14739659]; CHRNA4 [PMID 18448488]; CHRNA7 [PMID 18448488]; CHRNB2 [PMID 18448488, 21715663]; CNR2 [PMID 30504240]; CNTF; CREBBP; CSF1R [PMID 16439309]; CSF2 [PMID 1330321, 7898932, 7992057, 8223433, 8226933, 8248196 and 69 more].
MAPK3 has its state changed by CSF3 [PMID 35798096]; CXCL12; CXCL2; CXCL8 [PMID 33396024]; CYP1B1 [PMID 37993079]; CYP2C8 [PMID 31629065]; CYP2E1 [PMID 32237978]; CYP3A4 [PMID 31629065]; DDC [PMID 11445284, 15983038]; DRD1; EDN2; EEF2K [PMID 35844142]; EGF [PMID 1313189, 7523573, 10200443, 10395296, 11031259, 11350735 and 11 more]; EGFR [PMID 11309286, 16908449, 22457794, 25744307, 26006730, 26385184]; EPO; ERBB2 [PMID 1313429, 1330321, 1708307, 3919143, 7683662, 7750573 and 108 more]; EREG [PMID 34036453]; ESR1 [PMID 20372779, 26006730, 30615907]; ESR2 [PMID 20372779]; FGF1 [PMID 15231676]; FGF10; FGF2 [PMID 1330321, 7898932, 7992057, 8223433, 8226933, 8248196 and 68 more]; FGF7; FGFR2 [PMID 31207222]; FHL2 [PMID 19815066].
MAPK3 has its state changed by FLT3; FLT4 [PMID 21217783]; FN1 [PMID 3287375, 12068308, 15035987, 15630448, 16364920, 16879721 and 24 more]; FOLR1 [PMID 29070520]; GOSR1 [PMID 31066958]; GPER1 [PMID 22552965, 25616260, 31468104, 37372083]; GPR4; GRP; GSN [PMID 14975756]; GSTM1 [PMID 22867088]; GSTP1 [PMID 21787653]; HBEGF [PMID 18787115, 22553343]; HCAR2 [PMID 16389067, 16674924]; HCAR3 [PMID 16389067]; HDAC6; HGF [PMID 10871282, 11046147, 11118451, 11948414, 22553343, 22683780 and 1 more]; HIF1A; HMGB1; HRAS [PMID 3287375, 11889192, 15035987, 15630448, 16364920, 16879721 and 30 more]; HRH1 [PMID 32061592]; HRH4 [PMID 11181941]; ID1 [PMID 19486931]; IFNA2 [PMID 19129670]; IFNA8 [PMID 19129670]; IFNG [PMID 1330321, 1883394, 7898932, 7992057, 8125934, 8223433 and 86 more].
MAPK3 has its state changed by IGBP1 [PMID 29984889]; IGF1 [PMID 1330321, 7898932, 7992057, 8223433, 8226933, 8248196 and 72 more]; IGF1R [PMID 1330321, 7898932, 7992057, 8223433, 8226933, 8248196 and 69 more]; IL13; IL17A; IL18; IL1B [PMID 23017228, 25729217]; IL2 [PMID 1330321, 7898932, 7992057, 8223433, 8226933, 8248196 and 69 more]; IL24 [PMID 15580305]; IL6 [PMID 7871433, 8388392, 8934572, 9488469, 9632795, 10409724 and 5 more]; INS [PMID 26364587, 28866332]; ITGA5 [PMID 16790523]; ITGB3 [PMID 1330321, 3287375, 7898932, 7992057, 8223433, 8226933 and 100 more]; JUN [PMID 17346688]; KAT5; KDM3A [PMID 20881000]; KNG1; KRAS [PMID 3287375, 15035987, 15630448, 16364920, 16879721, 17603482 and 30 more]; LCP2 [PMID 16439309]; LIF [PMID 14975756]; MAP2K1 [PMID 1330321, 1381507, 1835084, 3287375, 7535768, 7559390 and 1109 more]; MAP2K2 [PMID 1330321, 1381507, 1835084, 3287375, 7535768, 7559390 and 1099 more]; MAP3K20; MAPK14 [PMID 26332055]; MAPK8 [PMID 20799280].
MAPK3 has its state changed by MCHR1 [PMID 16987592]; MET [PMID 10871282, 11046147, 11118451, 11948414, 22729845]; MIR21 [PMID 27107786, 34524572]; MIR3663 [PMID 33838155]; MIR6515 [PMID 35798096]; MRAS [PMID 11943669]; MT2A [PMID 14975756, 22613215]; MTOR [PMID 18776922]; MUC1 [PMID 22457794, 25053108]; NCF1 [PMID 16571865]; NCOA1; NCOA3; NCOA4 [PMID 11751618, 19815066]; NFKB1 [PMID 22171160]; NOX4 [PMID 17449795, 27286880]; NRAS [PMID 3287375, 15035987, 15630448, 16364920, 16879721, 17603482 and 26 more]; NRG1 [PMID 1313429, 1330321, 1708307, 3919143, 7683662, 7750573 and 107 more]; NTF3 [PMID 31676349]; NTS; OGA; OPRD1 [PMID 21600884]; OPRM1 [PMID 21978284]; OSM; PDGFB [PMID 26643070]; PGGT1B [PMID 18625914].
MAPK3 has its state changed by PIN1 [PMID 20479004]; PLD1 [PMID 11427526, 14640974]; PLD2 [PMID 1330321, 7898932, 7992057, 8223433, 8226933, 8248196 and 69 more]; PPP2CA [PMID 16456541, 17322878, 23775084]; PPP2CB [PMID 16456541, 17322878, 23775084]; PRKCA [PMID 1330321, 7898932, 7992057, 8223433, 8226933, 8248196 and 70 more]; PRKD2 [PMID 36740185]; PTEN [PMID 14975756, 18819937, 22613215, 24568969, 27107786]; PTGS2 [PMID 21300668]; PTK2 [PMID 14975756, 22613215]; RAB27A [PMID 34291859]; RAB27B [PMID 34291859]; RAD50 [PMID 21205633, 21300668]; RAF1 [PMID 1330321, 3287375, 7898932, 7992057, 8223433, 8226933 and 103 more]; RELA [PMID 22387281]; RGS3 [PMID 18977218]; RGS4 [PMID 18977218]; RHOA [PMID 1330321, 7898932, 7992057, 8223433, 8226933, 8248196 and 70 more]; RPTOR [PMID 18776922]; S100A4; S100B; SIGMAR1; SLC22A1 [PMID 24397597, 24947867]; SLCO1A2 [PMID 24397597, 24947867]; SLCO1B1 [PMID 24397597, 24947867].
MAPK3 has its state changed by SLCO1B3 [PMID 24397597, 24947867]; SLCO2A1 [PMID 24397597, 24947867]; SLCO2B1 [PMID 24397597, 24947867]; SLCO5A1 [PMID 24397597, 24947867]; SOCS3 [PMID 32062438]; SOD1 [PMID 16908449]; SOD2 [PMID 18594523, 24019090]; SPRY2 [PMID 20881000]; SRC [PMID 3287375, 9228083, 12068308, 15035987, 15630448, 16364920 and 30 more]; STAT3; TAC1; TGFA [PMID 21266357, 22553343]; TGFB1 [PMID 1330321, 7898932, 7992057, 8223433, 8226933, 8248196 and 68 more]; TGFB1I1; TGFBI; TGM2 [PMID 35844142]; TNF [PMID 29479036, 32035082]; TNFSF11; TP53 [PMID 15880691, 20549698, 20727180]; TRPA1 [PMID 23994502]; TSHR [PMID 30543897]; TXN [PMID 20812253]; TYMP [PMID 15907805]; VEGFA; VIM [PMID 34291859].
MAPK3 has its state changed by YAP1 [PMID 26668268].
MAPK3 is affected by (+)-Pimaric acid [PMID 22705379]; (+)-Tetrandrine [PMID 31934280]; (+)-catechin [PMID 15879681, 16413414, 17379280, 19557821, 21882252]; (+)-epicatechin-3-O-gallate [PMID 21945981]; (-)-anisomycin [PMID 12660819, 15772366, 34173702]; (-)-citrinin [PMID 19361540, 23856526, 29673704]; (-)-cotinine [PMID 31678612]; (-)-epigallocatechin 3-gallate [PMID 16463383, 17931610, 19244381, 19557821, 19720055, 20346928 and 6 more]; (-)-lobeline [PMID 18448488, 20106947]; (-)-trans-epsilon-viniferin [PMID 34144024]; (1S)-bornane-2,3-dione [PMID 26658076]; (20R)-17,20-dihydroxypregn-4-en-3-one [PMID 18324785]; (20R)-protopanaxadiol [PMID 31805304]; (20S)-ginsenoside Rh2 [PMID 26482938, 32762018]; (24S)-24-hydroxycholesterol [PMID 17873880]; (Dimethoxymethyl)benzene [PMID 18324785]; (R)-adrenaline [PMID 15292328]; (R)-noradrenaline [PMID 15292328]; (R,R,R)-alpha-tocopherol [PMID 14645110, 17011908]; (S)-3,5-dihydroxyphenylglycine [PMID 30205134]; (S)-naringenin [PMID 16118406, 17716812, 25866363, 27468969, 30431227]; (S)-timolol (anhydrous) [PMID 18977218]; 1'-acetoxychavicol acetate [PMID 24480522]; 1,1,1-Trichloro-2-(o-chlorophenyl)-2-(p-chlorophenyl)ethane [PMID 9846162, 9860891, 11222871, 15064155, 18324785, 20678559 and 4 more]; 1,1,1-trichloro-2,2-bis(4-hydroxyphenyl)ethane [PMID 11861975, 15026081, 24994688, 28426875].
MAPK3 is affected by 1,2,3,6,7,8-Hexachlorodibenzodioxin [PMID 18324785]; 1,2,5,6,9,10-hexabromocyclododecane [PMID 25341744]; 1,2-naphthoquinone [PMID 24067727, 33814511]; 1,4-benzoquinone [PMID 15795063]; 1,4-naphthoquinone [PMID 30871965, 33814511]; 1,4-phenylenediamine [PMID 34826398]; 1-(propan-2-ylamino)-3-(2-prop-2-enoxyphenoxy)-2-propanol [PMID 17925438]; 1-Aminopyrene [PMID 18324785]; 1-Hydroxypyrene [PMID 18324785]; 1-bromopropane [PMID 18164123, 22353212]; 1-chloro-2,4-dinitrobenzene [PMID 18495191]; 1-fluoro-2,4-dinitrobenzene [PMID 27129696]; 1-methyl-4-phenyl-1,2,3,6-tetrahydropyridine [PMID 19857570]; 1-nitropyrene [PMID 17240030, 18324785, 37993079]; 11beta,21-Dihydroxypregn-4-ene-3,20-dione 21-acetate [PMID 18324785]; 12-HETE [PMID 25600587]; 15-acetyldeoxynivalenol [PMID 27481073]; 15-deoxy-delta(12,14)-prostaglandin J2 [PMID 19888466]; 16-alpha,17-Epoxypregn-4-ene-3,20-dione [PMID 18324785]; 17alpha-ethynylestradiol [PMID 12387416, 18324785]; 17alpha-hydroxyprogesterone [PMID 21543282]; 17beta-estradiol [PMID 9073609, 9846162, 9860891, 11335189, 11583108, 11861974 and 107 more]; 17beta-hydroxy-17-methylestra-4,9,11-trien-3-one [PMID 10053169, 11956172, 11981028, 12114440, 12377983, 12563111 and 11 more]; 17beta-hydroxy-5alpha-androstan-3-one [PMID 9073609, 9846162, 10188193, 10910998, 11118046, 11751618 and 47 more]; 2''-galloylhyperin [PMID 28213291].
MAPK3 is affected by 2,2',3,3',6,6'-hexachlorobiphenyl [PMID 19751709, 21357386]; 2,2',4,4',5,5'-hexachlorobiphenyl [PMID 19751709, 20840854, 21357386, 21729750, 29329451]; 2,2',4,4'-Tetrabromodiphenyl ether [PMID 16005038, 19672399, 31675489]; 2,2',4,4'-tetrachlorobiphenyl [PMID 19751709, 20171977]; 2,2',4,5'-Tetrabromodiphenyl ether [PMID 18324785]; 2,2',5,5'-tetrachlorobiphenyl [PMID 19751709, 21357386]; 2,2-(2-Chlorophenyl-4'-chlorophenyl)-1,1-dichloroethene [PMID 18324785]; 2,3',4,4',5-Pentachlorobiphenyl [PMID 18324785, 19751709, 21357386, 26022396]; 2,3',5-trichlorobiphenyl [PMID 18324785]; 2,3,3',4,4',5-Hexachlorobiphenyl [PMID 18324785]; 2,3,4,7,8-Pentachlorodibenzofuran [PMID 18324785]; 2,3,5,6-tetrachlorobiphenyl [PMID 18324785]; 2,3,7,8-tetrachlorodibenzodioxine [PMID 9664232, 10037446, 11309286, 12213569, 12668121, 15026081 and 16 more]; 2,3-bis(4-hydroxyphenyl)propionitrile [PMID 17935960, 23857583, 25106122, 28717100, 30017638]; 2,4'-dichlorobiphenyl [PMID 18324785]; 2,4,6-tribromophenol [PMID 31675489]; 2,4-dibromophenyl 2,4,6-tribromophenyl ether [PMID 16005038, 18324785, 19672399, 20488240, 28803809]; 2,6-Di-tert-butyl-4-hydroxymethylphenol [PMID 18324785]; 2,6-dichlorobiphenyl [PMID 18324785]; 2-(2-amino-3-methoxyphenyl)chromen-4-one [PMID 9442025, 9545260, 9710602, 9822662, 10564177, 10620750 and 241 more]; 2-benzyl-4-chlorophenol [PMID 28728110]; 2-chlorobiphenyl [PMID 18324785]; 2-deoxy-D-glucose [PMID 23041229]; 2-methylcholine [PMID 21179406]; 2-tert-butylhydroquinone [PMID 18324785, 24830941].
MAPK3 is affected by 2-trans,6-trans,10-trans-geranylgeranyl diphosphate [PMID 16470222, 18625914]; 22-Hydroxycholesterol [PMID 17873880]; 25-hydroxycholesterol [PMID 17873880]; 27-Hydroxycholesterol [PMID 17873880, 33131013]; 3',5'-cyclic AMP [PMID 12826277]; 3,3',4,4',5-pentachlorobiphenyl [PMID 18324785, 19751709, 20840854, 21357386, 26022396, 29329451]; 3,3',5,5'-tetrabromobisphenol A [PMID 15456914, 17205976, 17254629, 18324785, 25341744, 25576683 and 2 more]; 3,3',5,5'-tetraiodothyroacetic acid [PMID 35151786]; 3,3'-Dichlorobenzidine [PMID 18324785]; 3,3'-Dimethoxybenzidine [PMID 18324785]; 3,3'-diindolylmethane [PMID 16580691, 22290291, 30247711]; 3,5-dichlorobiphenyl [PMID 18324785]; 3,6-diamino-10-methylacridinium chloride [PMID 30818834]; 3,6-diaminoacridine [PMID 30818834]; 3-Nitrobenzanthrone [PMID 34036453]; 3-acetyldeoxynivalenol [PMID 27481073]; 3-bromopyruvic acid [PMID 24307199]; 3-hydroxybutyric acid [PMID 19223991]; 3-isobutyl-1-methyl-7H-xanthine [PMID 8526880]; 3-methyladenine [PMID 28483490, 34580807]; 3-phenoxybenzoic acid [PMID 20410157]; 4'-epidoxorubicin [PMID 35872041]; 4,4'-sulfonyldiphenol [PMID 23458715, 23714657, 24563381, 24793377, 30292839, 30582956 and 2 more]; 4-(N-nitrosomethylamino)-1-(3-pyridyl)butan-1-one [PMID 15603589, 16671086, 17459420, 18508827, 21882252, 30236600 and 1 more]; 4-\{[(5,5,8,8-tetramethyl-5,6,7,8-tetrahydronaphthalen-2-yl)carbonyl]amino\}benzoic acid [PMID 15383624, 25257666].
MAPK3 is affected by 4-bromophenyl 2,4-dibromophenyl ether [PMID 19672399]; 4-chloro-m-cresol [PMID 18324785]; 4-hexylbenzene-1,3-diol [PMID 18324785]; 4-hydroxy-17beta-estradiol [PMID 15901486]; 4-hydroxynon-2-enal [PMID 23845594]; 4-hydroxyphenyl retinamide [PMID 15580305, 16407847, 25246272]; 4-methoxy-TEMPO [PMID 28993908]; 4-nonylphenol [PMID 16169144]; 4-octylphenol [PMID 16169144]; 4-phenylbutyric acid [PMID 34520753]; 4-tert-octylphenol [PMID 18294747, 18324785, 26133781, 26867867]; 5,7-dihydroxy-4'-methoxyflavone [PMID 36740148]; 5-aza-2'-deoxycytidine [PMID 19147557]; 5-chloro-7-iodoquinolin-8-ol [PMID 16648635, 18346929]; 5-fluorouracil [PMID 21444628, 24095863]; 5-formyltetrahydrofolic acid [PMID 25841994]; 6,7-dimethoxy-2-phenylquinoxaline [PMID 25896968]; 6-chloro-2,3,4,9-tetrahydro-1H-carbazole-1-carboxamide [PMID 31332904]; 7,12-dimethyltetraphene [PMID 18324785]; 7,8-dihydroxycoumarin [PMID 30738023]; 7-ketocholesterol [PMID 15955068, 20466046]; 7alpha-hydroxycholesterol [PMID 11058697]; 8-Br-cAMP [PMID 8526880, 22079614]; 8-bromo-3',5'-cyclic GMP [PMID 17828804]; 9,10-phenanthroquinone [PMID 32493877].
MAPK3 is affected by 9,9-bis(4-hydroxyphenyl)fluorene [PMID 28248286]; AACOCF3 [PMID 15231676]; ADP [PMID 15034929]; AH23848 [PMID 19407222]; AICA ribonucleotide [PMID 17478073, 28038998]; AL 8810 [PMID 33486071]; AM-251 [PMID 17583570, 18159069, 19477951, 29285308]; ARS-1620 [PMID 31332011]; ATP [PMID 12513686, 15034929, 21503959, 24300283, 26104857, 26522449 and 1 more]; Allylestrenol [PMID 15316697]; Anilofos; Antrocin [PMID 36565974]; Arg-Gly-Asp [PMID 16790523, 17984113]; Arsenic [PMID 11756236, 14633691, 15210857, 21798276, 23100159, 24582688 and 9 more]; Arsenic Trioxide [PMID 11304686, 12296996, 12754411, 14610070, 15580305, 15688020 and 54 more]; Auriculasin [PMID 30236598]; Azelnidipine [PMID 25257666]; BKM120 [PMID 24576621]; Benz[a]acridine [PMID 28377212]; Benz[c]acridine [PMID 28377212]; Benzo[j]fluoranthene [PMID 18324785]; Benzo[k]fluoranthene [PMID 12799773, 18324785]; Bisphenol A diglycidyl ether [PMID 21769449]; Bisphenol B [PMID 24563381, 30582956, 30951782, 34186270]; Bromophos-ethyl [PMID 15064155].
MAPK3 is affected by Butylbenzyl phthalate [PMID 9846162, 11403899, 28571686]; Butylparaben [PMID 26253279, 29319206]; CD437 [PMID 15020266]; CGP 12177 [PMID 15563584]; Ca ++ [PMID 1330321, 7898932, 7992057, 8223433, 8226933, 8248196 and 72 more]; Calcimycin [PMID 16000378, 18776917, 19416633]; Calphostin C [PMID 11343241, 15888667]; Cassine [PMID 26616281]; Chitosamine [PMID 18080321, 18340449, 19375915, 19626664, 20307528]; Chlomethoxyfen; Chlormadinone acetate [PMID 15316697]; Chlorobenzilate [PMID 18324785]; Cobimetinib [PMID 22084396]; Copper [PMID 15880691, 16079071, 16648635, 18346929, 20931265, 23033007 and 1 more]; Cyclosporin H [PMID 34144024]; DDD [PMID 15064155, 26022396]; DDE [PMID 9073609, 10053169, 11861974, 15064155, 15084347, 18324785 and 5 more]; DDT [PMID 9070211, 9860891, 14604893, 15064155, 24814263, 26022396 and 3 more]; Dasatinib [PMID 18550857, 20664932, 23825585, 29266867, 29545172, 33393179]; Delta(9)-tetrahydrocannabinol [PMID 8526880, 10700234, 11553284, 11903061, 12834810, 15454482 and 10 more]; Delta(9)-tetrahydrocannabinolic acid [PMID 32510591]; Di-n-hexyl phthalate [PMID 28571686]; Di-n-octyl phthalate [PMID 28571686]; Diallyl sulfide [PMID 21695758, 34724321]; Dibenz[a,j]acridine [PMID 28377212].
MAPK3 is affected by Dichlofenthion [PMID 15064155]; Dictamnine [PMID 30266538, 34861243]; Dicyclohexyl phthalate [PMID 28571686, 28717100]; Didymin [PMID 27899290]; Dihydrotanshinone I [PMID 26282490]; Dimethyl phthalate [PMID 28571686]; Docetaxel [PMID 15970518, 17317842]; EPN [PMID 15064155]; EUK-134 [PMID 20962025]; Erucin [PMID 15896333]; FR900359 [PMID 36430902, 37372083]; FREE Fe [PMID 23100159, 33285147]; Fenchlorphos [PMID 18324785]; Fidarestat [PMID 21203431]; Fulvic acid [PMID 25888188]; Fusarenone X [PMID 27481073]; GW 9662 [PMID 31075703]; Galiellalactone [PMID 24631022, 30254184]; Genipin [PMID 29630948]; Geraniin [PMID 31184425]; Glucosamine [PMID 18080321, 18340449, 19375915, 19626664, 20307528]; Glucose [PMID 16572112, 17309078, 18057711, 18310510, 19557821, 19587355 and 13 more]; Glutathione ethyl ester [PMID 24307199]; Glyphosate [PMID 19539684, 28627408, 29890199, 31295307, 32045792]; Goe 6976 [PMID 14511371, 16251475, 20152819, 21354279, 28087840].
MAPK3 is affected by Heptachlor epoxide [PMID 15064155]; Hexamethonium [PMID 18448488, 20106947]; Honokiol [PMID 21147091, 25980585]; ICI 118551 [PMID 11675405, 17003101, 17925438]; ICI-164384 [PMID 15712295]; Icaritin [PMID 22613215]; Ilimaquinone [PMID 24930757]; Ioversol [PMID 34774977]; Iron [PMID 23100159, 33285147]; JTE-013 [PMID 18612546, 26518876]; JWH-133 [PMID 26467187, 30943136]; KN-93 [PMID 15355987]; KT 5720 [PMID 11675405]; KT 5823 [PMID 17828804, 35122928]; Kukoamine B [PMID 26065936, 26164594]; L-BMAA [PMID 24395787, 27748814]; L-ascorbic acid [PMID 29992683]; L-dopa [PMID 25044243]; LM-1685; LY294002 [PMID 12834810, 14757120, 15020266, 15177934, 15339911, 15850772 and 19 more]; Licochalcone A [PMID 30983163]; Licochalcone B [PMID 35948134]; Lithium [PMID 11756416]; Lupalbigenin [PMID 25964563]; M1 [PMID 11403899, 11861974].
MAPK3 is affected by M2 [PMID 11403899, 11861974]; MC-4379 [PMID 18324785]; MK 571 [PMID 33880814]; ML-7 [PMID 18710790]; Magnolol [PMID 31714653]; Malonoben [PMID 16948116]; Manganese [PMID 11933051, 16488514, 16787641, 17043766, 17045426, 17055454 and 4 more]; Methanandamide [PMID 11527419, 12834810, 16330497, 18159069]; Methylmethionine sulfonium salt [PMID 20110751]; Methylthiouracil [PMID 26298005]; Mitotane [PMID 26139245]; Monobutylphthalate [PMID 19643168]; N,N-dimethylethanolamine [PMID 18324785]; N,N-dimethylformamide [PMID 31875996]; N-[2-(4-bromocinnamylamino)ethyl]isoquinoline-5-sulfonamide [PMID 11675405, 16099847, 16671086, 37372083]; N-acetyl-1,4-benzoquinone imine [PMID 28286204]; N-acetyl-L-cysteine [PMID 12690112, 14623829, 15978937, 16014620, 16251475, 16632126 and 61 more]; N-formyl-L-methionyl-L-leucyl-L-phenylalanine [PMID 11145705, 11427526, 15494208, 16621998, 17377739, 17560994 and 5 more]; N-methyl-4-phenylpyridinium [PMID 20064577, 21800153, 26364587, 28185818, 28851138, 31381935]; N-methyl-D-aspartic acid [PMID 26065936, 35257817]; N-methyl-N'-nitro-N-nitrosoguanidine [PMID 17828454]; N-methylnicotinate [PMID 33148531]; NORCANTHARIDIN [PMID 21075198, 21266192]; NS-398 [PMID 11981761, 16376453, 26358519]; Neferine [PMID 20523338, 31207222].
MAPK3 is affected by Niacin [PMID 15929991, 16389067, 17430113, 19223991]; Nicotine [PMID 12421819, 12460746, 15983034, 17003101, 17459420, 18204935 and 12 more]; Nicotinic acid [PMID 15929991, 16389067, 17430113, 19223991]; Nisoldipine [PMID 25257666]; Nivalenol [PMID 27481073]; Nonylphenol [PMID 14754635, 16756374, 26867867, 29427707]; Nookatone [PMID 18324785]; O-Desmethylangolensin; PCB138 [PMID 18324785, 19751709, 21357386]; PD 168393 [PMID 16413505, 16778083, 23527233]; PD173074 [PMID 15029211, 25953896, 27794399]; PP2 [PMID 14737115, 15072920, 15615701, 15930183, 16840783, 18346929 and 8 more]; Parthenin [PMID 25196075]; Pentoxifylline [PMID 19697996]; PhIP [PMID 15319301, 18056474, 22307971]; Piperophos; Piplartine [PMID 29109039]; Pirarubicin [PMID 25257666]; Platinum [PMID 21107699]; Praeruptorin A [PMID 33226171]; Ranitidine [PMID 19723537]; Rebamipide [PMID 29054700]; Resveratrol [PMID 10356984, 11178103, 11245472, 11889192, 12690110, 14623829 and 90 more]; Rhapontigenin [PMID 17692514, 17935960]; Risedronic acid [PMID 18751388].
MAPK3 is affected by Ro 31-8220 [PMID 10712238]; Rosiglitazone [PMID 16344371, 18670617, 19139119, 24793810, 25796170, 31270305]; S-Adenosyl-L-methionine [PMID 15983038, 16996477]; S-butyl-DL-homocysteine (S,R)-sulfoximine [PMID 17191120, 24401988, 31860779, 34580807]; S3I-201 [PMID 31336132]; SB 203580 [PMID 10712238, 12547826, 15588916, 17689939, 18495191, 22727857 and 4 more]; SB-202190 [PMID 12547826, 12663670, 23288922, 28867437, 31837377, 31900833]; SCH 23390 [PMID 20956312]; SCH772984 [PMID 29925859, 32156566, 32822868, 33161135, 35123989]; SKF-96365 hydrochloride [PMID 27818125]; SR 144528 [PMID 12834810, 30733293]; SU5402 [PMID 14871245, 15029211, 15631803, 21997878]; SU5614 [PMID 16038735]; SU6656 [PMID 15504454, 19133285]; Salinomycin [PMID 28395993]; Salmeterol xinafoate [PMID 16980553]; Salvianolic acid A [PMID 29385302]; Sanggenon C [PMID 36256535]; Schizandrin A [PMID 35321622]; Selegiline [PMID 16099847, 22019741]; Shikonin [PMID 23562787, 24463199, 25591861]; Silver [PMID 22342292]; StemRegenin 1 [PMID 33421718]; TDZD-8 [PMID 24824809]; Temsirolimus [PMID 24392034, 24493623].
MAPK3 is affected by Tetrachlorobisphenol A [PMID 16893599, 21561829, 33582643, 36190352]; Thiobencarb; Thiorphan [PMID 16405511, 31054283]; Thrombin [PMID 36430902]; Thyroxine [PMID 31336132]; Tiron [PMID 17090621, 17458902, 19647729]; Tomentosin [PMID 30917517]; Trenbolone acetate [PMID 16818248, 18324785, 20821581]; Trolox [PMID 17341418]; U-73122 [PMID 15034929, 15177934, 15355987, 30205134]; U0126 [PMID 10779545, 10998351, 11511524, 11683414, 11858940, 11861786 and 195 more]; UDP [PMID 15034929, 18523137]; UTP [PMID 15034929, 16674924]; Ursonic acid [PMID 31790661]; Vanadium [PMID 16079071]; Verapamil [PMID 15456914]; Vernodalin [PMID 32726518]; Vitamin E [PMID 11522656]; Xamoterol [PMID 16671086]; Y-27632 [PMID 22226621]; YM-254890 [PMID 20522546]; Zinc deficiency [PMID 12915106, 15880691, 16373669, 16606632, 16648635, 19913001 and 4 more]; [6]-Shogaol [PMID 36341865]; acebutolol [PMID 17925438]; acetaldehyde [PMID 11343241, 12065697, 14722101, 17030193].
MAPK3 is affected by acetochlor [PMID 25291404]; acetylsalicylic acid [PMID 10993886, 11981761, 15447849, 20116423, 21617849, 34755645]; acid [PMID 18512153, 19074641]; acridines [PMID 28377212]; acrolein [PMID 11329622, 11504702, 12487375, 15531749, 17196791, 18951912 and 3 more]; acrylamide [PMID 32763439]; acrylonitrile [PMID 17080406, 30236600]; acteoside [PMID 21756928, 23527233]; actinomycin D; adenosine [PMID 16611738]; afimoxifene [PMID 9846162, 15103026, 19549922, 23624423, 25645941, 28248286 and 2 more]; aflatoxin B1 [PMID 24373827, 26026912, 27818125, 34396909]; alachlor [PMID 18324785]; albuterol [PMID 16980553]; alcohol [PMID 24300283]; aldosterone [PMID 17596522]; aldrin [PMID 26022396]; alizarin [PMID 33421718]; all-trans-acitretin [PMID 16610086]; all-trans-phytoene [PMID 17051425]; all-trans-phytofluene [PMID 17051425]; all-trans-retinoic acid [PMID 15383624, 16050810, 16052510, 16149052, 16329108, 16470170 and 12 more]; allicin [PMID 25729217]; allopurinol [PMID 26641773]; allyl isothiocyanate [PMID 23219522, 23994502, 37318315].
MAPK3 is affected by alpha-Zearalanol [PMID 23538034, 27224899]; alpha-hexachlorocyclohexane [PMID 15064155, 15084347, 21962538, 26022396]; alpha-mangostin [PMID 23954321, 28722351]; alpha-naphthoflavone [PMID 12970580, 19578757, 20876236, 21205633, 26358519]; alprenolol [PMID 17925438, 18787115]; alsterpaullone [PMID 21111724]; alternariol [PMID 27481073]; alvespimycin [PMID 24784839]; alvocidib [PMID 15014036, 15039284]; amentoflavone [PMID 28185818]; amidotrizoic acid [PMID 25603236]; amiloride [PMID 12065299]; amiodarone [PMID 26515726, 31071512, 34590760]; amsacrine [PMID 37451322]; anandamide [PMID 12657697, 19477951, 21179406]; androgen [PMID 15378487, 28377212]; andrographolide [PMID 23845849, 24814888]; anethole [PMID 10871845, 21212515]; anthra[1,9-cd]pyrazol-6(2H)-one [PMID 17458902, 19135517, 22727857, 24349194, 26359795, 26609140]; anthracen-2-amine [PMID 18324785]; anthracene [PMID 18324785, 28377212]; anthranilic acid [PMID 18393446]; anthraquinone [PMID 32941855]; antifungal agent; antimonite [PMID 32076005].
MAPK3 is affected by antimony trichloride [PMID 30055241]; antimycin A [PMID 33512557]; antineoplastic agent [PMID 23125191]; antroquinonol [PMID 25656647]; apigenin [PMID 16118406, 16860978, 17132221, 19647729, 27468969]; apocynin [PMID 16632126, 21391979, 22288910, 23774252, 24967690, 26514923]; arachidonyl-2'-chloroethylamide [PMID 12734338, 19477951, 26467187, 29033935]; arecoline [PMID 32441858, 34999050]; aristolochic acid A [PMID 21300145]; aristolochic acids [PMID 26136230]; arsenic acid [PMID 14674888]; arsenite(3-) [PMID 12640124, 14516795, 14674888, 15037631, 16008523, 17038550 and 9 more]; artenimol [PMID 20152819, 31976328]; aspalathin [PMID 25655391]; aspartame [PMID 20837131]; astaxanthin [PMID 34439521]; astilbin [PMID 29471006]; astragaloside IV [PMID 33285147]; atenolol [PMID 16671086, 17003101, 17925438]; atorvastatin [PMID 16470222]; atrazine [PMID 18461179, 25616260, 27431321]; aucubin [PMID 29408431]; avermectin [PMID 33381906]; avobenzone [PMID 29981360]; axitinib [PMID 27560553].
MAPK3 is affected by azathioprine [PMID 23958494]; bafilomycin A1 [PMID 20371669, 28483490, 32645460]; baicalein [PMID 10718847, 33838155]; bathocuproine disulfonic acid [PMID 15477007]; batimastat [PMID 15247267, 15319441, 27117977]; benidipine [PMID 25257666]; benzene [PMID 33064461]; benzo[a]pyrene [PMID 10771140, 12213569, 12799773, 15792794, 16456883, 18321868 and 25 more]; benzo[a]pyrene diol epoxide I [PMID 22457794]; benzo[b]fluoranthene [PMID 28728110]; benzo[e]pyrene [PMID 30157460]; benzoates [PMID 29472718]; benzofurans [PMID 30696844]; benzophenones [PMID 18324785]; benzyl isothiocyanate [PMID 31587482, 33880814]; beta-D-glucosamine 6-sulfate [PMID 21877189]; beta-Zearalanol [PMID 25455890]; beta-carotene [PMID 16206275, 17051425]; beta-endorphin [PMID 23965172]; beta-hexachlorocyclohexane [PMID 12948864, 15064155, 20206645, 26022396]; beta-ionone [PMID 27226631]; beta-naphthoflavone [PMID 23228475]; betulin [PMID 33181113]; betulinic acid [PMID 16077934, 33181113]; bicalutamide [PMID 10053169, 11956172, 12114440, 12730620, 12970580, 15171712 and 14 more].
MAPK3 is affected by bifenthrin [PMID 19442700]; bilirubin IXalpha [PMID 12690112]; biphenyl-2,2'-diol [PMID 18324785]; biphenyl-2-ol; bis(2-ethylhexyl) phthalate [PMID 16455614, 19643168, 21079920, 26133781, 28571686, 30543897 and 5 more]; bisdemethoxycurcumin [PMID 35735092, 35752269]; bisphenol A [PMID 9846162, 11403899, 12021184, 12402979, 14754635, 14975756 and 107 more]; bisphenol A dimethacrylate [PMID 18324785]; bisphenol F [PMID 15110108, 24563381, 25576683, 30582956, 31388671]; bitertanol [PMID 23871939]; bortezomib [PMID 12893773, 15039284, 18445700, 19383353, 20701607, 30818834]; bucladesine [PMID 8526880]; budesonide [PMID 18324785]; bufalin [PMID 10712238, 21922632]; bupivacaine [PMID 34060177]; buprenorphine [PMID 23965172]; busulfan [PMID 16882877, 18324785]; butachlor [PMID 20143881]; butan-1-ol [PMID 12890486, 14704231, 15919668, 19284563, 19346296, 29432896]; butane-2,3-dione [PMID 30851105]; butylated hydroxyanisole [PMID 16407847, 16756374, 21843585]; butyric acid [PMID 15103026, 24480522, 28600122]; cadmium atom [PMID 9535875, 10874022, 14499349, 15212812, 15254339, 16445087 and 38 more]; cadmium dichloride [PMID 9417049, 9822662, 10637132, 10753958, 10874044, 11678596 and 51 more]; cadmium selenide [PMID 22342292].